Padi1 (MGI:MGI:1338893)
Organism: Mus musculus
Type: Gene Ontology causal activity model

Annotated activities:
- Padi1 has protein-arginine deiminase activity [author statement supported by traceable reference: PMID 10092850]